Predicted human protein complexes, hu.MAP 2.0, confidence level 5 of 5 (1 is the highest)

Complex 00902: PRRC2A, R3HDM2, RC3H2, RC3H1, DAZL
Complex 00903: C5orf22, RIOX2, RBM14, RPL11, SURF2, TOP1
Complex 00906: SEC61A1, STT3B, DDOST, MAGT1, JAGN1, SEC63
Complex 00908: PLEKHA5, SCARA5, HS3ST2, ITGB8, GINM1, RCHY1, TPST1, INHBA, NRM, NMU
Complex 00910: ZNF225, ZNF284, ZNF221
Complex 00915: PSMG1, UBFD1
Complex 00917: MT-ND5, NDUFB5, NDUFB3, ITM2A
Complex 00918: KLHDC9, GLB1
Complex 00920: ANKRD54, TTC21B, LYSMD1, AKT1S1, TULP3, FOXK1, TULP1, BTK, TUB
Complex 00922: EML4, EML1
Complex 00925: SMARCAL1, METTL9, ARMC6, SCO2
Complex 00929: SMARCC2, SMARCA2, SMARCD3, SMARCB1, PHACTR2, TBL1XR1, SMARCD2, SMARCE1, SMARCC1, PLA2G4B, SMARCD1, SMARCA4, ACTL6A, SS18L1, BICRAL, ARID1A, ARID1B, SPIRE2, ACTL6B, SPIRE1, PBRM1, DRAP1, ARID2, BCL7B, BCL7C, PHF10, MRTFA, BICRA, POTEJ, BCL7A, NCOR1, DPF3, BRD9, SS18, MBD3, BRD7, DPF1, DPF2, CHD7
Complex 00930: NCR3LG1, RYK
Complex 00932: TRABD, NME3, NME2, NME4, NME2P1
Complex 00934: BMERB1, BFSP1, CDR2L, BFSP2
Complex 00937: CCDC65, IFIT1B, HERC1
Complex 00943: CGGBP1, UBR1, MRM1
Complex 00944: SLC9A7, SLC9A6, FUT8
Complex 00946: SPRED2, STAT1, STAT2, WARS2, IRF9, DPP9
Complex 00952: GARIN1A, PCIF1, RAB2A, RAB4B, RAB14, PCBP2, RAB2B, ECI1
Complex 00953: SERPINB13, CAPN9, BSDC1, ERMAP, ROR1
Complex 00954: CYP20A1, PIEZO1
Complex 00959: LPIN2, LPIN1, HDAC6, LPIN3
Complex 00964: NLGN4X, NLGN4Y, NLGN3, NLGN2, NLRX1, NLGN1
Complex 00965: FAM98B, AXIN1, RTRAF, EFL1
Complex 00972: ZFYVE26, OPRM1
Complex 00975: NCOA4, FTL
Complex 00976: TNRC6C, TM9SF3, XPO1, AGO2, AGO1
Complex 00981: C11orf24, TSNAXIP1, CCDC186, VAT1L, PIBF1
Complex 00986: TBC1D30, CCDC184, HEATR5A, SCHIP1, EURL, SCOC, FEZ2, PAWR
Complex 00991: ARHGAP42, GRID1, TNS3, DEF6
Complex 00995: GIPC1, MMUT, APIP, KYNU, CS
Complex 00996: C6orf89, HTR3A, ABCA7, OCA2
Complex 00999: APOBEC3B, HNRNPCL1, IGF2BP2, RBMXL1, ELAVL2, ELAVL3, ELAVL1, RBMS2, TAF15, SUGP2, TOP3B, RO60, PUM2, RBM6, DAZL
Complex 01002: ENTPD4, PCYOX1, BLVRA, RRAGB
Complex 01006: FAM184A, SPATA24, C4orf46, CDR2L, STX1A, CDR2
Complex 01011: SNRNP27, CARD19, RBM12, RECQL, RBM42, PAK3
Complex 01015: NECAP1, NECAP2, CRIP2, PHPT1, GMDS, AACS
Complex 01017: H3C1;H3C2;H3C3;H3C4;H3C6;H3C7;H3C8;H3C10;H3C11;H3C12, CABIN1, CDIN1, TONSL, ASF1A, ASF1B, CDAN1, PAN3, CDX1, PAN2, IPO4, HIRA, UBN2, UBN1
Complex 01018: ATP6V0A2, ATP6V0D1, ATP6V0D2, ATP6V0A1, TMEM199, LAMTOR5, ATP6AP2, ATP6V0C, CCDC115, SLC38A2, ATP6AP1, LAMTOR1, TCIRG1, PLXDC2, SNX19, MITD1, CLCN6, VMA21, LEPR